Reaction: D-Galactose + Keratan sulfate I, degradation product 9 = Keratan sulfate I, degradation product 8 + H2O
Not balanced or not checked.

The same reaction in each source database:
- BiGG: D-Galactose + Keratan sulfate I, degradation product 9 = H2O H2O + Keratan sulfate I, degradation product 8

Names: Beta-galactosidase, lysosomal

Source identifiers: BiGG GALASE4ly
MetaNetX MNXR99947
